OptFlux repository model iBif452: Exchange
Organism: an organism that the file does not name
22 reactions.

Boundary reactions, boundary, both ways: Ammonium_H3N; Phosphate_H3O4P; L-Valine_C5H11NO2; L-Isoleucine_C6H13NO2; L-Leucine_C6H13NO2; L-Arginine_C6H14N4O2; L-Threonine_C4H9NO3; L-Proline_C5H9NO2; L-Cysteine_C3H7NO2S; L-Serine_C3H7NO3; L-Glutamine_C5H10N2O3.
Boundary reactions, extraorganism, both ways: H2O_H2O; CO2_CO2; Glycolaldehyde_C2H4O2; Hydrogen sulfide_H2S.
Boundary reactions, extraorganism, leaves the system: L-Lactate_C3H5O3; Ethanol_C2H6O; Succinate_C4H6O4; Formate_CH2O2.
Boundary reactions, boundary, leaves the system: L-Methionine_C5H11NO2S; L-Glutamate_C5H9NO4.
Boundary reactions, boundary, closed by default: Orotate_C5H4N2O4.